Curated chemical-gene interactions, Comparative Toxicogenomics Database (part 9 of 15)
Organism: Homo sapiens

- the compound promotes the reaction [G3BP1 protein binds to MRPL22 mRNA] (PMID 32406909)
- the compound promotes the reaction [G3BP1 protein binds to MRPL24 mRNA] (PMID 32406909)
- the compound promotes the reaction [G3BP1 protein binds to MRPL27 mRNA] (PMID 32406909)
- the compound promotes the reaction [G3BP1 protein binds to MRPL2 mRNA] (PMID 32406909)
- the compound promotes the reaction [G3BP1 protein binds to MRPL30 mRNA] (PMID 32406909)
- the compound promotes the reaction [G3BP1 protein binds to MRPL33 mRNA] (PMID 32406909)
- the compound promotes the reaction [G3BP1 protein binds to MRPL35 mRNA] (PMID 32406909)
- the compound promotes the reaction [G3BP1 protein binds to MRPL37 mRNA] (PMID 32406909)
- the compound promotes the reaction [G3BP1 protein binds to MRPL39 mRNA] (PMID 32406909)
- the compound promotes the reaction [G3BP1 protein binds to MRPL3 mRNA] (PMID 32406909)
- the compound promotes the reaction [G3BP1 protein binds to MRPL40 mRNA] (PMID 32406909)
- the compound promotes the reaction [G3BP1 protein binds to MRPL41 mRNA] (PMID 32406909)
- the compound promotes the reaction [G3BP1 protein binds to MRPL42 mRNA] (PMID 32406909)
- the compound promotes the reaction [G3BP1 protein binds to MRPL44 mRNA] (PMID 32406909)
- the compound promotes the reaction [G3BP1 protein binds to MRPL45 mRNA] (PMID 32406909)
- the compound promotes the reaction [G3BP1 protein binds to MRPL47 mRNA] (PMID 32406909)
- the compound promotes the reaction [G3BP1 protein binds to MRPL48 mRNA] (PMID 32406909)
- the compound promotes the reaction [G3BP1 protein binds to MRPL50 mRNA] (PMID 32406909)
- the compound promotes the reaction [G3BP1 protein binds to MRPL51 mRNA] (PMID 32406909)
- the compound promotes the reaction [G3BP1 protein binds to MRPL52 mRNA] (PMID 32406909)
- the compound promotes the reaction [G3BP1 protein binds to MRPL53 mRNA] (PMID 32406909)
- the compound promotes the reaction [G3BP1 protein binds to MRPL55 mRNA] (PMID 32406909)
- the compound promotes the reaction [G3BP1 protein binds to MRPL58 mRNA] (PMID 32406909)
- the compound promotes the reaction [G3BP1 protein binds to MRPL9 mRNA] (PMID 32406909)
- the compound promotes the reaction [G3BP1 protein binds to MRPS10 mRNA] (PMID 32406909)
- the compound promotes the reaction [G3BP1 protein binds to MRPS11 mRNA] (PMID 32406909)
- the compound promotes the reaction [G3BP1 protein binds to MRPS15 mRNA] (PMID 32406909)
- the compound promotes the reaction [G3BP1 protein binds to MRPS16 mRNA] (PMID 32406909)
- the compound promotes the reaction [G3BP1 protein binds to MRPS18C mRNA] (PMID 32406909)
- the compound promotes the reaction [G3BP1 protein binds to MRPS21 mRNA] (PMID 32406909)
- the compound promotes the reaction [G3BP1 protein binds to MRPS22 mRNA] (PMID 32406909)
- the compound promotes the reaction [G3BP1 protein binds to MRPS23 mRNA] (PMID 32406909)
- the compound promotes the reaction [G3BP1 protein binds to MRPS28 mRNA] (PMID 32406909)
- the compound promotes the reaction [G3BP1 protein binds to MRPS2 mRNA] (PMID 32406909)
- the compound promotes the reaction [G3BP1 protein binds to MRPS30 mRNA] (PMID 32406909)
- the compound promotes the reaction [G3BP1 protein binds to MRPS33 mRNA] (PMID 32406909)
- the compound promotes the reaction [G3BP1 protein binds to MRPS35 mRNA] (PMID 32406909)
- the compound promotes the reaction [G3BP1 protein binds to MRPS5 mRNA] (PMID 32406909)
- the compound promotes the reaction [G3BP1 protein binds to MRPS9 mRNA] (PMID 32406909)
- the compound promotes the reaction [G3BP1 protein binds to MRRF mRNA] (PMID 32406909)
- the compound promotes the reaction [G3BP1 protein binds to MSL3B mRNA] (PMID 32406909)
- the compound promotes the reaction [G3BP1 protein binds to MSMP mRNA] (PMID 32406909)
- the compound promotes the reaction [G3BP1 protein binds to MSMP protein] (PMID 32406909)
- the compound promotes the reaction [G3BP1 protein binds to MSRA mRNA] (PMID 32406909)
- the compound promotes the reaction [G3BP1 protein binds to MSRB1 mRNA] (PMID 32406909)
- the compound promotes the reaction [G3BP1 protein binds to MT1X mRNA] (PMID 32406909)
- the compound promotes the reaction [G3BP1 protein binds to MT2A mRNA] (PMID 32406909)
- the compound promotes the reaction [G3BP1 protein binds to MTFR1 mRNA] (PMID 32406909)
- the compound promotes the reaction [G3BP1 protein binds to MTFR2 mRNA] (PMID 32406909)
- the compound promotes the reaction [G3BP1 protein binds to MTIF2 mRNA] (PMID 32406909)
- the compound promotes the reaction [G3BP1 protein binds to MTURN mRNA] (PMID 32406909)
- the compound promotes the reaction [G3BP1 protein binds to MTX2 mRNA] (PMID 32406909)
- the compound promotes the reaction [G3BP1 protein binds to MXI1 mRNA] (PMID 32406909)
- the compound promotes the reaction [G3BP1 protein binds to MYCT1 mRNA] (PMID 32406909)
- the compound promotes the reaction [G3BP1 protein binds to MYL12A protein] (PMID 32406909)
- the compound promotes the reaction [G3BP1 protein binds to MYL6B protein] (PMID 32406909)
- the compound promotes the reaction [G3BP1 protein binds to MYL6 protein] (PMID 32406909)
- the compound promotes the reaction [G3BP1 protein binds to NAA10 mRNA] (PMID 32406909)
- the compound promotes the reaction [G3BP1 protein binds to NAA20 mRNA] (PMID 32406909)
- the compound promotes the reaction [G3BP1 protein binds to NACA mRNA] (PMID 32406909)
- the compound promotes the reaction [G3BP1 protein binds to NANS mRNA] (PMID 32406909)
- the compound promotes the reaction [G3BP1 protein binds to NAP1L1 protein] (PMID 32406909)
- the compound promotes the reaction [G3BP1 protein binds to NAXE mRNA] (PMID 32406909)
- the compound promotes the reaction [G3BP1 protein binds to NCOA5 mRNA] (PMID 32406909)
- the compound promotes the reaction [G3BP1 protein binds to NDUFA10 mRNA] (PMID 32406909)
- the compound promotes the reaction [G3BP1 protein binds to NDUFA11 mRNA] (PMID 32406909)
- the compound promotes the reaction [G3BP1 protein binds to NDUFA12 mRNA] (PMID 32406909)
- the compound promotes the reaction [G3BP1 protein binds to NDUFA13 mRNA] (PMID 32406909)
- the compound promotes the reaction [G3BP1 protein binds to NDUFA1 mRNA] (PMID 32406909)
- the compound promotes the reaction [G3BP1 protein binds to NDUFA2 mRNA] (PMID 32406909)
- the compound promotes the reaction [G3BP1 protein binds to NDUFA3 mRNA] (PMID 32406909)
- the compound promotes the reaction [G3BP1 protein binds to NDUFA6 mRNA] (PMID 32406909)
- the compound promotes the reaction [G3BP1 protein binds to NDUFA8 mRNA] (PMID 32406909)
- the compound promotes the reaction [G3BP1 protein binds to NDUFA9 mRNA] (PMID 32406909)
- the compound promotes the reaction [G3BP1 protein binds to NDUFAB1 mRNA] (PMID 32406909)
- the compound promotes the reaction [G3BP1 protein binds to NDUFAF2 mRNA] (PMID 32406909)
- the compound promotes the reaction [G3BP1 protein binds to NDUFAF4 mRNA] (PMID 32406909)
- the compound promotes the reaction [G3BP1 protein binds to NDUFAF8 mRNA] (PMID 32406909)
- the compound promotes the reaction [G3BP1 protein binds to NDUFB10 mRNA] (PMID 32406909)
- the compound promotes the reaction [G3BP1 protein binds to NDUFB11 mRNA] (PMID 32406909)
- the compound promotes the reaction [G3BP1 protein binds to NDUFB1 mRNA] (PMID 32406909)
- the compound promotes the reaction [G3BP1 protein binds to NDUFB2 mRNA] (PMID 32406909)
- the compound promotes the reaction [G3BP1 protein binds to NDUFB3 mRNA] (PMID 32406909)
- the compound promotes the reaction [G3BP1 protein binds to NDUFB4 mRNA] (PMID 32406909)
- the compound promotes the reaction [G3BP1 protein binds to NDUFB5 mRNA] (PMID 32406909)
- the compound promotes the reaction [G3BP1 protein binds to NDUFB7 mRNA] (PMID 32406909)
- the compound promotes the reaction [G3BP1 protein binds to NDUFB8 mRNA] (PMID 32406909)
- the compound promotes the reaction [G3BP1 protein binds to NDUFB9 mRNA] (PMID 32406909)
- the compound promotes the reaction [G3BP1 protein binds to NDUFS4 mRNA] (PMID 32406909)
- the compound promotes the reaction [G3BP1 protein binds to NDUFS5 mRNA] (PMID 32406909)
- the compound promotes the reaction [G3BP1 protein binds to NDUFS6 mRNA] (PMID 32406909)
- the compound promotes the reaction [G3BP1 protein binds to NDUFS7 mRNA] (PMID 32406909)
- the compound promotes the reaction [G3BP1 protein binds to NDUFV2 mRNA] (PMID 32406909)
- the compound promotes the reaction [G3BP1 protein binds to NECAP2 mRNA] (PMID 32406909)
- the compound promotes the reaction [G3BP1 protein binds to NEDD8 mRNA] (PMID 32406909)
- the compound promotes the reaction [G3BP1 protein binds to NENF mRNA] (PMID 32406909)
- the compound promotes the reaction [G3BP1 protein binds to NES protein] (PMID 32406909)
- the compound promotes the reaction [G3BP1 protein binds to NFU1 mRNA] (PMID 32406909)
- the compound promotes the reaction [G3BP1 protein binds to NFYB mRNA] (PMID 32406909)
- the compound promotes the reaction [G3BP1 protein binds to NGDN mRNA] (PMID 32406909)
- the compound promotes the reaction [G3BP1 protein binds to NHP2 mRNA] (PMID 32406909)
- the compound promotes the reaction [G3BP1 protein binds to NHP2 protein] (PMID 32406909)
- the compound promotes the reaction [G3BP1 protein binds to NICOL1 mRNA] (PMID 32406909)
- the compound promotes the reaction [G3BP1 protein binds to NIFK mRNA] (PMID 32406909)
- the compound promotes the reaction [G3BP1 protein binds to NIP7 mRNA] (PMID 32406909)
- the compound promotes the reaction [G3BP1 protein binds to NIPAL3 mRNA] (PMID 32406909)
- the compound promotes the reaction [G3BP1 protein binds to NIPSNAP1 mRNA] (PMID 32406909)
- the compound promotes the reaction [G3BP1 protein binds to NIT2 mRNA] (PMID 32406909)
- the compound promotes the reaction [G3BP1 protein binds to NKAP mRNA] (PMID 32406909)
- the compound promotes the reaction [G3BP1 protein binds to NME2 mRNA] (PMID 32406909)
- the compound promotes the reaction [G3BP1 protein binds to NME2 protein] (PMID 32406909)
- the compound promotes the reaction [G3BP1 protein binds to NMRAL2P mRNA] (PMID 32406909)
- the compound promotes the reaction [G3BP1 protein binds to NMU mRNA] (PMID 32406909)
- the compound promotes the reaction [G3BP1 protein binds to NOP10 mRNA] (PMID 32406909)
- the compound promotes the reaction [G3BP1 protein binds to NOPCHAP1 mRNA] (PMID 32406909)
- the compound promotes the reaction [G3BP1 protein binds to NPC2 mRNA] (PMID 32406909)
- the compound promotes the reaction [G3BP1 protein binds to NPEPPS protein] (PMID 32406909)
- the compound promotes the reaction [G3BP1 protein binds to NPM3 mRNA] (PMID 32406909)
- the compound promotes the reaction [G3BP1 protein binds to NQO1 mRNA] (PMID 32406909)
- the compound promotes the reaction [G3BP1 protein binds to NR1D1 mRNA] (PMID 32406909)
- the compound promotes the reaction [G3BP1 protein binds to NRBF2 mRNA] (PMID 32406909)
- the compound promotes the reaction [G3BP1 protein binds to NSMAF mRNA] (PMID 32406909)
- the compound promotes the reaction [G3BP1 protein binds to NSMCE1 mRNA] (PMID 32406909)
- the compound promotes the reaction [G3BP1 protein binds to NSMCE2 mRNA] (PMID 32406909)
- the compound promotes the reaction [G3BP1 protein binds to NSMCE4A mRNA] (PMID 32406909)
- the compound promotes the reaction [G3BP1 protein binds to NT5C3A mRNA] (PMID 32406909)
- the compound promotes the reaction [G3BP1 protein binds to NT5C3B mRNA] (PMID 32406909)
- the compound promotes the reaction [G3BP1 protein binds to NT5E protein] (PMID 32406909)
- the compound promotes the reaction [G3BP1 protein binds to NTPCR mRNA] (PMID 32406909)
- the compound promotes the reaction [G3BP1 protein binds to NUCKS1 mRNA] (PMID 32406909)
- the compound promotes the reaction [G3BP1 protein binds to NUDT11 mRNA] (PMID 32406909)
- the compound promotes the reaction [G3BP1 protein binds to NUDT1 mRNA] (PMID 32406909)
- the compound promotes the reaction [G3BP1 protein binds to NUDT21 mRNA] (PMID 32406909)
- the compound promotes the reaction [G3BP1 protein binds to NUDT22 mRNA] (PMID 32406909)
- the compound promotes the reaction [G3BP1 protein binds to NUDT5 mRNA] (PMID 32406909)
- the compound promotes the reaction [G3BP1 protein binds to NUP37 mRNA] (PMID 32406909)
- the compound promotes the reaction [G3BP1 protein binds to NUP54 mRNA] (PMID 32406909)
- the compound promotes the reaction [G3BP1 protein binds to NUPR1 mRNA] (PMID 32406909)
- the compound promotes the reaction [G3BP1 protein binds to OAS1 mRNA] (PMID 32406909)
- the compound promotes the reaction [G3BP1 protein binds to OAZ1 mRNA] (PMID 32406909)
- the compound promotes the reaction [G3BP1 protein binds to OAZ2 mRNA] (PMID 32406909)
- the compound promotes the reaction [G3BP1 protein binds to OCEL1 mRNA] (PMID 32406909)
- the compound promotes the reaction [G3BP1 protein binds to OCIAD2 mRNA] (PMID 32406909)
- the compound promotes the reaction [G3BP1 protein binds to OGDH protein] (PMID 32406909)
- the compound promotes the reaction [G3BP1 protein binds to OLA1 mRNA] (PMID 32406909)
- the compound promotes the reaction [G3BP1 protein binds to ORC6 mRNA] (PMID 32406909)
- the compound promotes the reaction [G3BP1 protein binds to OSGEP mRNA] (PMID 32406909)
- the compound promotes the reaction [G3BP1 protein binds to OST4 mRNA] (PMID 32406909)
- the compound promotes the reaction [G3BP1 protein binds to OXNAD1 mRNA] (PMID 32406909)
- the compound promotes the reaction [G3BP1 protein binds to P4HA1 protein] (PMID 32406909)
- the compound promotes the reaction [G3BP1 protein binds to PA2G4 mRNA] (PMID 32406909)
- the compound promotes the reaction [G3BP1 protein binds to PACC1 mRNA] (PMID 32406909)
- the compound promotes the reaction [G3BP1 protein binds to PAICS mRNA] (PMID 32406909)
- the compound promotes the reaction [G3BP1 protein binds to PARK7 mRNA] (PMID 32406909)
- the compound promotes the reaction [G3BP1 protein binds to PARPBP mRNA] (PMID 32406909)
- the compound promotes the reaction [G3BP1 protein binds to PBDC1 mRNA] (PMID 32406909)
- the compound promotes the reaction [G3BP1 protein binds to PCBD1 mRNA] (PMID 32406909)
- the compound promotes the reaction [G3BP1 protein binds to PCCA protein] (PMID 32406909)
- the compound promotes the reaction [G3BP1 protein binds to PCCB protein] (PMID 32406909)
- the compound promotes the reaction [G3BP1 protein binds to PCDH10 mRNA] (PMID 32406909)
- the compound promotes the reaction [G3BP1 protein binds to PCGF1 mRNA] (PMID 32406909)
- the compound promotes the reaction [G3BP1 protein binds to PCK2 mRNA] (PMID 32406909)
- the compound promotes the reaction [G3BP1 protein binds to PCLAF mRNA] (PMID 32406909)
- the compound promotes the reaction [G3BP1 protein binds to PCMT1 mRNA] (PMID 32406909)
- the compound promotes the reaction [G3BP1 protein binds to PCNA mRNA] (PMID 32406909)
- the compound promotes the reaction [G3BP1 protein binds to PCNP mRNA] (PMID 32406909)
- the compound promotes the reaction [G3BP1 protein binds to PC protein] (PMID 32406909)
- the compound promotes the reaction [G3BP1 protein binds to PDCD10 mRNA] (PMID 32406909)
- the compound promotes the reaction [G3BP1 protein binds to PDCD5 mRNA] (PMID 32406909)
- the compound promotes the reaction [G3BP1 protein binds to PDHA1 mRNA] (PMID 32406909)
- the compound promotes the reaction [G3BP1 protein binds to PDHB mRNA] (PMID 32406909)
- the compound promotes the reaction [G3BP1 protein binds to PDHX protein] (PMID 32406909)
- the compound promotes the reaction [G3BP1 protein binds to PDSS2 mRNA] (PMID 32406909)
- the compound promotes the reaction [G3BP1 protein binds to PEBP1 mRNA] (PMID 32406909)
- the compound promotes the reaction [G3BP1 protein binds to PEMT mRNA] (PMID 32406909)
- the compound promotes the reaction [G3BP1 protein binds to PERP mRNA] (PMID 32406909)
- the compound promotes the reaction [G3BP1 protein binds to PFDN2 mRNA] (PMID 32406909)
- the compound promotes the reaction [G3BP1 protein binds to PFDN4 mRNA] (PMID 32406909)
- the compound promotes the reaction [G3BP1 protein binds to PFDN5 mRNA] (PMID 32406909)
- the compound promotes the reaction [G3BP1 protein binds to PFDN6 mRNA] (PMID 32406909)
- the compound promotes the reaction [G3BP1 protein binds to PFN1 mRNA] (PMID 32406909)
- the compound promotes the reaction [G3BP1 protein binds to PFN1 protein] (PMID 32406909)
- the compound promotes the reaction [G3BP1 protein binds to PGK1 protein] (PMID 32406909)
- the compound promotes the reaction [G3BP1 protein binds to PGRMC1 mRNA] (PMID 32406909)
- the compound promotes the reaction [G3BP1 protein binds to PHAX mRNA] (PMID 32406909)
- the compound promotes the reaction [G3BP1 protein binds to PHB1 protein] (PMID 32406909)
- the compound promotes the reaction [G3BP1 protein binds to PHB2 mRNA] (PMID 32406909)
- the compound promotes the reaction [G3BP1 protein binds to PHF19 mRNA] (PMID 32406909)
- the compound promotes the reaction [G3BP1 protein binds to PHGDH protein] (PMID 32406909)
- the compound promotes the reaction [G3BP1 protein binds to PHLDB3 mRNA] (PMID 32406909)
- the compound promotes the reaction [G3BP1 protein binds to PIAS1 mRNA] (PMID 32406909)
- the compound promotes the reaction [G3BP1 protein binds to PIGP mRNA] (PMID 32406909)
- the compound promotes the reaction [G3BP1 protein binds to PIGY mRNA] (PMID 32406909)
- the compound promotes the reaction [G3BP1 protein binds to PIH1D1 mRNA] (PMID 32406909)
- the compound promotes the reaction [G3BP1 protein binds to PIMREG mRNA] (PMID 32406909)
- the compound promotes the reaction [G3BP1 protein binds to PIN1 protein] (PMID 32406909)
- the compound promotes the reaction [G3BP1 protein binds to PIR mRNA] (PMID 32406909)
- the compound promotes the reaction [G3BP1 protein binds to PKIG mRNA] (PMID 32406909)
- the compound promotes the reaction [G3BP1 protein binds to PLA2G4A mRNA] (PMID 32406909)
- the compound promotes the reaction [G3BP1 protein binds to PLA2G4C mRNA] (PMID 32406909)
- the compound promotes the reaction [G3BP1 protein binds to PLAAT2 mRNA] (PMID 32406909)
- the compound promotes the reaction [G3BP1 protein binds to PLAAT3 mRNA] (PMID 32406909)
- the compound promotes the reaction [G3BP1 protein binds to PLAAT4 mRNA] (PMID 32406909)
- the compound promotes the reaction [G3BP1 protein binds to PLAUR mRNA] (PMID 32406909)
- the compound promotes the reaction [G3BP1 protein binds to PLEC protein] (PMID 32406909)
- the compound promotes the reaction [G3BP1 protein binds to PLEKHF1 mRNA] (PMID 32406909)
- the compound promotes the reaction [G3BP1 protein binds to PLPPR5 mRNA] (PMID 32406909)
- the compound promotes the reaction [G3BP1 protein binds to PNO1 mRNA] (PMID 32406909)
- the compound promotes the reaction [G3BP1 protein binds to POC1A mRNA] (PMID 32406909)
- the compound promotes the reaction [G3BP1 protein binds to POC5 mRNA] (PMID 32406909)
- the compound promotes the reaction [G3BP1 protein binds to POLB mRNA] (PMID 32406909)
- the compound promotes the reaction [G3BP1 protein binds to POLD4 mRNA] (PMID 32406909)
- the compound promotes the reaction [G3BP1 protein binds to POLE2 mRNA] (PMID 32406909)
- the compound promotes the reaction [G3BP1 protein binds to POLE4 mRNA] (PMID 32406909)
- the compound promotes the reaction [G3BP1 protein binds to POLR1F mRNA] (PMID 32406909)
- the compound promotes the reaction [G3BP1 protein binds to POLR1H mRNA] (PMID 32406909)
- the compound promotes the reaction [G3BP1 protein binds to POLR2F mRNA] (PMID 32406909)
- the compound promotes the reaction [G3BP1 protein binds to POLR2G mRNA] (PMID 32406909)
- the compound promotes the reaction [G3BP1 protein binds to POLR2K mRNA] (PMID 32406909)
- the compound promotes the reaction [G3BP1 protein binds to POLR2L mRNA] (PMID 32406909)
- the compound promotes the reaction [G3BP1 protein binds to POMP mRNA] (PMID 32406909)
- the compound promotes the reaction [G3BP1 protein binds to POP5 mRNA] (PMID 32406909)
- the compound promotes the reaction [G3BP1 protein binds to POP7 mRNA] (PMID 32406909)
- the compound promotes the reaction [G3BP1 protein binds to POPDC3 mRNA] (PMID 32406909)
- the compound promotes the reaction [G3BP1 protein binds to PPA1 mRNA] (PMID 32406909)
- the compound promotes the reaction [G3BP1 protein binds to PPCDC mRNA] (PMID 32406909)
- the compound promotes the reaction [G3BP1 protein binds to PPDPF mRNA] (PMID 32406909)
- the compound promotes the reaction [G3BP1 protein binds to PPHLN1 mRNA] (PMID 32406909)
- the compound promotes the reaction [G3BP1 protein binds to PPIA mRNA] (PMID 32406909)
- the compound promotes the reaction [G3BP1 protein binds to PPIA protein] (PMID 32406909)
- the compound promotes the reaction [G3BP1 protein binds to PPIB mRNA] (PMID 32406909)
- the compound promotes the reaction [G3BP1 protein binds to PPIB protein] (PMID 32406909)
- the compound promotes the reaction [G3BP1 protein binds to PPP1R14B mRNA] (PMID 32406909)
- the compound promotes the reaction [G3BP1 protein binds to PPP1R15A mRNA] (PMID 32406909)
- the compound promotes the reaction [G3BP1 protein binds to PPP1R7 mRNA] (PMID 32406909)
- the compound promotes the reaction [G3BP1 protein binds to PPP2CA mRNA] (PMID 32406909)
- the compound promotes the reaction [G3BP1 protein binds to PPP2R2A mRNA] (PMID 32406909)
- the compound promotes the reaction [G3BP1 protein binds to PPP2R5C mRNA] (PMID 32406909)
- the compound promotes the reaction [G3BP1 protein binds to PPP2R5E mRNA] (PMID 32406909)
- the compound promotes the reaction [G3BP1 protein binds to PPP6C mRNA] (PMID 32406909)
- the compound promotes the reaction [G3BP1 protein binds to PPWD1 mRNA] (PMID 32406909)
- the compound promotes the reaction [G3BP1 protein binds to PRAC1 mRNA] (PMID 32406909)
- the compound promotes the reaction [G3BP1 protein binds to PRADC1 mRNA] (PMID 32406909)
- the compound promotes the reaction [G3BP1 protein binds to PRCP mRNA] (PMID 32406909)
- the compound promotes the reaction [G3BP1 protein binds to PRDX1 mRNA] (PMID 32406909)
- the compound promotes the reaction [G3BP1 protein binds to PRDX2 mRNA] (PMID 32406909)
- the compound promotes the reaction [G3BP1 protein binds to PRDX3 mRNA] (PMID 32406909)
- the compound promotes the reaction [G3BP1 protein binds to PRDX4 mRNA] (PMID 32406909)
- the compound promotes the reaction [G3BP1 protein binds to PRDX5 mRNA] (PMID 32406909)
- the compound promotes the reaction [G3BP1 protein binds to PRELID1 mRNA] (PMID 32406909)
- the compound promotes the reaction [G3BP1 protein binds to PRELID2 mRNA] (PMID 32406909)
- the compound promotes the reaction [G3BP1 protein binds to PREP mRNA] (PMID 32406909)
- the compound promotes the reaction [G3BP1 protein binds to PRKAG1 mRNA] (PMID 32406909)
- the compound promotes the reaction [G3BP1 protein binds to PRMT3 mRNA] (PMID 32406909)
- the compound promotes the reaction [G3BP1 protein binds to PRNP protein] (PMID 32406909)
- the compound promotes the reaction [G3BP1 protein binds to PROCR mRNA] (PMID 32406909)
- the compound promotes the reaction [G3BP1 protein binds to PRPS2 mRNA] (PMID 32406909)
- the compound promotes the reaction [G3BP1 protein binds to PRPSAP1 mRNA] (PMID 32406909)
- the compound promotes the reaction [G3BP1 protein binds to PRR13 mRNA] (PMID 32406909)
- the compound promotes the reaction [G3BP1 protein binds to PRR16 mRNA] (PMID 32406909)
- the compound promotes the reaction [G3BP1 protein binds to PRTFDC1 mRNA] (PMID 32406909)
- the compound promotes the reaction [G3BP1 protein binds to PSENEN mRNA] (PMID 32406909)
- the compound promotes the reaction [G3BP1 protein binds to PSMA1 mRNA] (PMID 32406909)
- the compound promotes the reaction [G3BP1 protein binds to PSMA2 mRNA] (PMID 32406909)
- the compound promotes the reaction [G3BP1 protein binds to PSMA3 mRNA] (PMID 32406909)
- the compound promotes the reaction [G3BP1 protein binds to PSMA4 mRNA] (PMID 32406909)
- the compound promotes the reaction [G3BP1 protein binds to PSMA5 mRNA] (PMID 32406909)
- the compound promotes the reaction [G3BP1 protein binds to PSMA6 mRNA] (PMID 32406909)
- the compound promotes the reaction [G3BP1 protein binds to PSMB10 mRNA] (PMID 32406909)
- the compound promotes the reaction [G3BP1 protein binds to PSMB1 mRNA] (PMID 32406909)
- the compound promotes the reaction [G3BP1 protein binds to PSMB2 mRNA] (PMID 32406909)
- the compound promotes the reaction [G3BP1 protein binds to PSMB3 mRNA] (PMID 32406909)
- the compound promotes the reaction [G3BP1 protein binds to PSMB4 mRNA] (PMID 32406909)
- the compound promotes the reaction [G3BP1 protein binds to PSMB5 mRNA] (PMID 32406909)
- the compound promotes the reaction [G3BP1 protein binds to PSMB6 mRNA] (PMID 32406909)
- the compound promotes the reaction [G3BP1 protein binds to PSMB9 mRNA] (PMID 32406909)
- the compound promotes the reaction [G3BP1 protein binds to PSMC2 protein] (PMID 32406909)
- the compound promotes the reaction [G3BP1 protein binds to PSMC4 protein] (PMID 32406909)
- the compound promotes the reaction [G3BP1 protein binds to PSMD10 mRNA] (PMID 32406909)
- the compound promotes the reaction [G3BP1 protein binds to PSMD11 protein] (PMID 32406909)
- the compound promotes the reaction [G3BP1 protein binds to PSMD13 mRNA] (PMID 32406909)
- the compound promotes the reaction [G3BP1 protein binds to PSMD6 mRNA] (PMID 32406909)
- the compound promotes the reaction [G3BP1 protein binds to PSMD8 mRNA] (PMID 32406909)
- the compound promotes the reaction [G3BP1 protein binds to PSMD9 mRNA] (PMID 32406909)
- the compound promotes the reaction [G3BP1 protein binds to PSME3IP1 mRNA] (PMID 32406909)
- the compound promotes the reaction [G3BP1 protein binds to PSRC1 mRNA] (PMID 32406909)
- the compound promotes the reaction [G3BP1 protein binds to PSTK mRNA] (PMID 32406909)
- the compound promotes the reaction [G3BP1 protein binds to PTGES3 mRNA] (PMID 32406909)
- the compound promotes the reaction [G3BP1 protein binds to PTGR1 mRNA] (PMID 32406909)
- the compound promotes the reaction [G3BP1 protein binds to PTTG1 mRNA] (PMID 32406909)
- the compound promotes the reaction [G3BP1 protein binds to PUF60 protein] (PMID 32406909)
- the compound promotes the reaction [G3BP1 protein binds to PVT1 mRNA] (PMID 32406909)
- the compound promotes the reaction [G3BP1 protein binds to PXMP2 mRNA] (PMID 32406909)
- the compound promotes the reaction [G3BP1 protein binds to PYM1 mRNA] (PMID 32406909)
- the compound promotes the reaction [G3BP1 protein binds to QTMAN mRNA] (PMID 32406909)
- the compound promotes the reaction [G3BP1 protein binds to RAB32 mRNA] (PMID 32406909)
- the compound promotes the reaction [G3BP1 protein binds to RAB3D protein] (PMID 32406909)
- the compound promotes the reaction [G3BP1 protein binds to RAB4A mRNA] (PMID 32406909)
- the compound promotes the reaction [G3BP1 protein binds to RAC2 protein] (PMID 32406909)
- the compound promotes the reaction [G3BP1 protein binds to RACK1 mRNA] (PMID 32406909)
- the compound promotes the reaction [G3BP1 protein binds to RAD51C mRNA] (PMID 32406909)
- the compound promotes the reaction [G3BP1 protein binds to RAE1 mRNA] (PMID 32406909)
- the compound promotes the reaction [G3BP1 protein binds to RANGRF mRNA] (PMID 32406909)
- the compound promotes the reaction [G3BP1 protein binds to RAN mRNA] (PMID 32406909)
- the compound promotes the reaction [G3BP1 protein binds to RAP1A mRNA] (PMID 32406909)
- the compound promotes the reaction [G3BP1 protein binds to RAP1GDS1 mRNA] (PMID 32406909)
- the compound promotes the reaction [G3BP1 protein binds to RAP2B mRNA] (PMID 32406909)
- the compound promotes the reaction [G3BP1 protein binds to RARS1 mRNA] (PMID 32406909)
- the compound promotes the reaction [G3BP1 protein binds to RARS1 protein] (PMID 32406909)
- the compound promotes the reaction [G3BP1 protein binds to RBIS mRNA] (PMID 32406909)
- the compound promotes the reaction [G3BP1 protein binds to RBM38 mRNA] (PMID 32406909)
- the compound promotes the reaction [G3BP1 protein binds to RBM45 mRNA] (PMID 32406909)
- the compound promotes the reaction [G3BP1 protein binds to RBMX protein] (PMID 32406909)
- the compound promotes the reaction [G3BP1 protein binds to RBP7 mRNA] (PMID 32406909)
- the compound promotes the reaction [G3BP1 protein binds to RBX1 mRNA] (PMID 32406909)
- the compound promotes the reaction [G3BP1 protein binds to RCN1 mRNA] (PMID 32406909)
- the compound promotes the reaction [G3BP1 protein binds to REPS2 mRNA] (PMID 32406909)
- the compound promotes the reaction [G3BP1 protein binds to REXO2 mRNA] (PMID 32406909)
- the compound promotes the reaction [G3BP1 protein binds to RFC5 mRNA] (PMID 32406909)
- the compound promotes the reaction [G3BP1 protein binds to RGS20 mRNA] (PMID 32406909)
- the compound promotes the reaction [G3BP1 protein binds to RGS5 mRNA] (PMID 32406909)
- the compound promotes the reaction [G3BP1 protein binds to RHEB mRNA] (PMID 32406909)
- the compound promotes the reaction [G3BP1 protein binds to RHOA mRNA] (PMID 32406909)
- the compound promotes the reaction [G3BP1 protein binds to RHOB mRNA] (PMID 32406909)
- the compound promotes the reaction [G3BP1 protein binds to RHOG mRNA] (PMID 32406909)
- the compound promotes the reaction [G3BP1 protein binds to RIDA mRNA] (PMID 32406909)
- the compound promotes the reaction [G3BP1 protein binds to RMRP mRNA] (PMID 32406909)
- the compound promotes the reaction [G3BP1 protein binds to RNASEH2A mRNA] (PMID 32406909)
- the compound promotes the reaction [G3BP1 protein binds to RNF141 mRNA] (PMID 32406909)
- the compound promotes the reaction [G3BP1 protein binds to RNF149 mRNA] (PMID 32406909)
- the compound promotes the reaction [G3BP1 protein binds to RNF14 mRNA] (PMID 32406909)
- the compound promotes the reaction [G3BP1 protein binds to RNF181 mRNA] (PMID 32406909)
- the compound promotes the reaction [G3BP1 protein binds to RNF7 mRNA] (PMID 32406909)
- the compound promotes the reaction [G3BP1 protein binds to ROMO1 mRNA] (PMID 32406909)
- the compound promotes the reaction [G3BP1 protein binds to RPA2 mRNA] (PMID 32406909)

Compound: arsenite (MeSH C015001)
